Mercury
Cavia porcellus, Comparative Toxicogenomics Database, MeSH D008628

Interactions in context:
- Mercury results in increased activity of [AHR protein binds to ARNT protein] (PMID 16093525)
